MNXR172198: histidine kinase

Reaction: H(+) + Protein histidine + ATP = ADP + Protein N-phosphohistidine
Mass and charge balanced.
Compounds:
- H(+) (MNXM1; mnx:PROTON), H, charge 1, SMILES [H+]
- Protein histidine (MNXM3704; keggC:C00615), C7H8N4O2*2, charge 0, SMILES [*]NC(=O)[C@H](CC1=CNC=N1)NC([*])=O
- ATP (MNXM3; chebi:30616), C10H12N5O13P3, charge -4, SMILES NC1=NC=NC2=C1N=CN2[C@@H]1O[C@H](COP(=O)([O-])OP(=O)([O-])OP(=O)([O-])[O-])[C@@H](O)[C@H]1O
- ADP (MNXM40333; chebi:456216), C10H12N5O10P2, charge -3, SMILES NC1=NC=NC2=C1N=CN2[C@@H]1O[C@H](COP(=O)([O-])OP(=O)([O-])[O-])[C@@H](O)[C@H]1O
- Protein N-phosphohistidine (MNXM730390; sabiorkM:1370), C7H9N4O5P*2, charge 0, SMILES [*]NC(=O)C(CC1=CN=CN1P(=O)(O)O)NC([*])=O
EC numbers: 2.7.13.3 (histidine kinase)

The same reaction in each source database:
- SABIO-RK 14309: ATP + Protein histidine = ADP + Protein N-phosphohistidine
